MNXR184310: reaction in the MetaNetX namespace

Reaction: a jasmonyl-L-amino acid + Reduced flavin + O2 = Flavin + a 12-hydroxyjasmonyl-L-alpha-amino acid + H2O
Not balanced or not checked.
Compounds:
- a jasmonyl-L-amino acid (MNXM491475; chebi:136183), C14H19NO4*, charge -1, SMILES [*][C@H](NC(=O)CC1CCC(=O)C1C/C=C\CC)C(=O)[O-]
- Reduced flavin (MNXM728242; seedM:cpd21035), C12H11N4O2*, charge 0, SMILES [*]N1C2=CC(C)=C(C)C=C2NC2C(=O)NC(=O)N=C21
- O2 (MNXM735438; chebi:15379), O2, charge 0, SMILES O=O
- Flavin (MNXM729101; seedM:cpd11630), C12H9N4O2*, charge 0, SMILES [*]N1C2=CC(C)=C(C)C=C2N=C2C(=O)NC(=O)N=C21
- a 12-hydroxyjasmonyl-L-alpha-amino acid (MNXM742188; chebi:138374), C14H19NO5*, charge -1, SMILES [*][C@H](NC(=O)CC1CCC(=O)C1C/C=C\CCO)C(=O)[O-]
- H2O (WATER; mnx:WATER), H2O, charge 0, SMILES [H]O[H]

The same reaction in each source database:
- ModelSEED rxn41911: O2 + Reduced flavin + Jasmonoyl-Amino-Acid-Conjugates = H2O + H+ + Flavin + CPD-19821
